Flurbiprofen
Macaca fascicularis, Comparative Toxicogenomics Database, MeSH D005480

Interactions in context:
- CYP2C19 protein results in increased hydrolysis of Flurbiprofen (PMID 21347438)
- CYP2C93 protein results in increased hydrolysis of Flurbiprofen (PMID 21347438)
